A KEGG ortholog group

This ortholog is acyl-lipid (7-3)-desaturase (Delta-4 desaturase).
KEGG ortholog K12418
Symbol: DES4, des1
EC: 1.14.19.31
